# SLIT and NTRK-like protein 3
KEGG ortholog K25834
Symbol: SLITRK3

Pathways
* Cell adhesion molecules (map04514)
* IgSF CAM signaling (map04517)

Genes in model organisms
* Homo sapiens (human): SLITRK3
* Mus musculus (house mouse): Slitrk3
* Rattus norvegicus (rat): Slitrk3
* Danio rerio (zebrafish): slitrk3a, slitrk3b

References
* Aruga J et al. Human SLITRK family genes: genomic organization and expression profiling in normal brain and brain tumor tissue. Gene 315:87-94 (2003) doi:10.1016/s0378-1119(03)00715-7
